Reaction: NAD+ + Reduced glutathione + D-Lactaldehyde <-> NADH + H+ + (R)-S-Lactoylglutathione (SABIO-RK)